Regulog: SusR4 - Bacteroidaceae
Species: Bacteroidaceae
Database: RegPrecise 3
Biological process: Polysaccharides utilization
Regulator family: [Other]
Regulator type: Transcription factor
Regulation mode: activator
Genomes: Bacteroides thetaiotaomicron VPI-5482 (4 genes); Bacteroides ovatus ATCC 8483 (4 genes)
Most common sites: ATCTACATTTTTT, ATCTACATAAAGT

Regulated gene orthologs, most conserved first:
- BT2159 (Predicted dehydrogenase): 2 of 2 genomes (BT2159, BACOVA_03187)
- BT2158 (Predicted dehydrogenase): 2 of 2 genomes (BT2158, BACOVA_03188)
- BT2157 (Predicted secreted glycosyl hydrolase): 2 of 2 genomes (BT2157, BACOVA_03189)
- BT2156 (Predicted sugar phosphate isomerase/epimerase): 2 of 2 genomes (BT2156, BACOVA_03190)
